Histone Deacetylase Inhibitors
Mus musculus, Comparative Toxicogenomics Database, MeSH D056572

Histone Deacetylase Inhibitors results in increased expression of mRNA:
- Ppp1r1b (PMID 24204683)

Histone Deacetylase Inhibitors results in increased expression of protein:
- Ppp1r1b (PMID 24204683)
